Organism: Escherichia coli APEC O1
EC: 1.1.1.290
Specific function: Catalyzes the oxidation of erythronate-4-phosphate to 3-hydroxy-2-oxo-4-phosphonooxybutanoate.
Domains: 2-Hacid_dh (PF00389), 2-Hacid_dh_C (PF02826), DUF3410 (PF11890)

Pathways
Biosynthesis of cofactors (map01240); pyridoxine 5'-phosphate biosynthesis; Vitamin B6 metabolism (map00750)

Associated metabolites
D-Erythrose

Gene Ontology
Biological process: pyridoxine biosynthetic process
Cellular component: cytoplasm
Molecular function: 4-phosphoerythronate dehydrogenase activity; protein dimerization activity; NAD binding

References
PMID 17293413

Protein: Erythronate-4-phosphate dehydrogenase (gene PDXB, UniProt A1ADG9, HMDBP12843)